Organism: Homo sapiens

Receptors in cell-cell communication lists:
1. ACVR2B (Activin receptor type-2B): listed by Baccin 2019 (via LIANA), CellTalkDB, ConnectomeDB2025, LRdb, NicheNet v1, NicheNet v2, OmniPath ligrecextra, Qiao 2014, Ramilowski 2015, connectomeDB2020, iTALK; secreted ligand; literature supported; predicted; stimulation; PMID 11459935, 14517293, 25641196, 23829672
2. ACVR1B+ACVR2B: listed by CellChatDB (via LIANA), CellChatDB v2, CellPhoneDB (via LIANA), CellPhoneDB v5, Cellinker (via LIANA), ICELLNET (via LIANA), ICELLNET v2, LIANA consensus, OmniPath ligrecextra; [this ligand] signalling; secreted signaling; KEGG: hsa04060; Signaling by Growth differentiation factor; ligand-receptor; Cytokine: TGF; stimulation; PMID 22710174, 29409020, 11459935
3. ACVR1B+ACVR2A: listed by CellChatDB (via LIANA), CellChatDB v2, CellPhoneDB (via LIANA), Cellinker (via LIANA), LIANA consensus, OmniPath ligrecextra; [this ligand] signalling; secreted signaling; KEGG: hsa04060; PMID 27733450
4. ACVR2A+TGFBR1: listed by CellChatDB (via LIANA), CellPhoneDB (via LIANA), Cellinker (via LIANA), LIANA consensus, OmniPath ligrecextra; PMID 27340210, 16330774
5. ACVR2B+TGFBR1: listed by CellChatDB (via LIANA), CellPhoneDB (via LIANA), ICELLNET (via LIANA), LIANA consensus, OmniPath ligrecextra; stimulation; PMID 29409020
6. ACVR1B (Activin receptor type-1B): listed by ConnectomeDB2025, NicheNet v1, NicheNet v2; predicted; PMID 14517293
7. TGFBR1 (TGF-beta receptor type-1): listed by ConnectomeDB2025, NicheNet v1, NicheNet v2; predicted; PMID 25641196
8. TGFBR1+ACVR2B: listed by CellChatDB v2, CellPhoneDB v5, ICELLNET v2; [this ligand] signalling; secreted signaling; KEGG: hsa04060; Signaling by Growth differentiation factor; ligand-receptor; Cytokine: TGF; PMID 22710174, 29409020
9. ACVR2A (Activin receptor type-2A): listed by ConnectomeDB2025, NicheNet v2; PMID 11459935, 25641196
10. TGFBR1+ACVR2A: listed by CellChatDB v2, CellPhoneDB v5; [this ligand] signalling; secreted signaling; KEGG: hsa04060; Signaling by Growth differentiation factor; ligand-receptor; PMID 22710174
11. ACVR1C (Activin receptor type-1C): listed by NicheNet v1; predicted

Ligand: MSTN
Protein name: Growth/differentiation factor 8